REG1A: innate immunity interactions
Curated in InnateDB. Organism: Homo sapiens.

STAT3 interacts with REG1A (physical association; REG1A dna). unspecified method, PMID 18024479; electrophoretic mobility supershift assay, colonic adenocarcinoma cell line, PMID 20065946